Purine catabolism in Acinetobacter baumannii AB0057
Subsystem of Curated model of A. baumannii AB0057 (BioModels MODEL2406250011), a genome-scale metabolic model of Acinetobacter baumannii AB0057. It holds 16 reactions and 15 genes.

- 5-amino-1-(5-phospho-D-ribosyl)imidazole-4-carboxylate + H+ → 5-amino-1-(5-phospho-D-ribosyl)imidazole + CO2 in the cytoplasm. 5aizc decarboxylase (EC 4.1.1.21), encoded by (g.1744.peg.3262 and unknown gene) or g.1744.peg.3262.
- Adenosine + H2O + H+ → Inosine + Ammonium in the cytoplasm. Adenosine deaminase (EC 3.5.4.4), encoded by g.1744.peg.152 or g.1744.peg.3406. Rhea 24408, 24409; KEGG R01560; MetaNetX MNXR95432.
- Inosine + phosphate ⇌ Hypoxanthine + alpha-D-Ribose 1-phosphate in the cytoplasm. Purine-nucleoside phosphorylase (Inosine) (EC 2.4.2.1, 2.4.2.15), encoded by g.1744.peg.3545. Rhea 27646, 27647; KEGG R01863; MetaNetX MNXR103347.
- Deoxyinosine + phosphate ⇌ 2-Deoxy-D-ribose 1-phosphate + Hypoxanthine in the cytoplasm. Purine-nucleoside phosphorylase (Deoxyinosine) (EC 2.4.2.1, 2.4.2.4), encoded by g.1744.peg.3545. Rhea 27750, 27751; KEGG R02748; MetaNetX MNXR103348.
- 2-deoxyadenosine + phosphate ⇌ 2-Deoxy-D-ribose 1-phosphate + Adenine in the cytoplasm. Purine-nucleoside phosphorylase (Deoxyadenosine) (EC 2.4.2.1), encoded by g.1744.peg.3545. Rhea 27742, 27743; KEGG R02557; MetaNetX MNXR103344.
- Deoxyguanosine + phosphate ⇌ 2-Deoxy-D-ribose 1-phosphate + Guanine in the cytoplasm. Purine-nucleoside phosphorylase (Deoxyguanosine) (EC 2.4.2.1, 2.4.2.4), encoded by g.1744.peg.3545. Rhea 27738, 27739; KEGG R01969; MetaNetX MNXR103346.
- Guanine + H2O + H+ → Ammonium + Xanthine in the cytoplasm. Guanine deaminase (EC 3.5.4.3), encoded by g.1744.peg.3402 or g.1744.peg.152 or g.1744.peg.3406. Rhea 14665, 14666; KEGG R01676; MetaNetX MNXR100464.
- 5-Phospho-alpha-D-ribose 1-diphosphate + Xanthine → Diphosphate + Xanthosine 5-phosphate in the cytoplasm. Xanthine phosphoribosyltransferase (EC 2.4.2.22, 2.4.2.8), encoded by g.1744.peg.3688 or g.1744.peg.2659. Rhea 10800, 10801; KEGG R02142; MetaNetX MNXR105243.
- H2O + NAD+ + Xanthine → H+ + NADH + Urate in the cytoplasm. Xanthine:NAD+ Oxidoreductase (EC 1.17.1.4), encoded by g.1744.peg.1540 or (unknown gene and g.1744.peg.1928 and unknown gene).
- H2O + O2 + Urate ⇌ 5-Hydroxyisourate + Hydrogen peroxide in the cytoplasm. Urate oxidase (EC 1.7.3.3), encoded by g.1744.peg.2930. Rhea 21368, 21369; KEGG R02106; MetaNetX MNXR105144.
- Guanosine + phosphate ⇌ Guanine + alpha-D-Ribose 1-phosphate in the cytoplasm. Purine-nucleoside phosphorylase (Guanosine) (EC 2.4.2.1, 2.4.2.15), encoded by g.1744.peg.3545. Rhea 13233, 13234; KEGG R02147; MetaNetX MNXR103345.
- Adenosine + H2O → Adenine + D-ribose in the cytoplasm. Adenosine hydrolase (EC 3.2.2.8, 3.2.2.1, 3.2.2.7), encoded by g.1744.peg.1293. Rhea 18669, 18670; KEGG R01245; MetaNetX MNXR95459.
- allantoate + H2O ⇌ (-)-Ureidoglycolate + Urea in the cytoplasm. Allantoate amidinohydrolase (EC 3.5.3.4), encoded by g.1744.peg.2768.
- H2O + Ureidoglycine ⇌ Ammonium + (-)-Ureidoglycolate in the cytoplasm. Ureidoglycine aminohydrolase (EC 3.5.3.26), encoded by g.1744.peg.2538.
- Allantoin ⇌ (R)-Allantoin in the cytoplasm. (S)(+)-Allantoin racemase, encoded by g.1744.peg.236.
- H2O + IMP → Inosine + phosphate in the cytoplasm. 5'-nucleotidase (IMP) (EC 3.1.3.5, 3.1.3.99), encoded by g.1744.peg.1099. Rhea 27718, 27719; KEGG R01126; MetaNetX MNXR102030.